Relations of Homo sapiens DCLRE1C in Comparative Toxicogenomics Database, through Pathway Commons

DCLRE1C is affected by 2,2',5,5'-tetrachlorobiphenyl [PMID 36804509]; 2,4-D [PMID 15878651]; Arsenic Trioxide [PMID 20458559]; FR900359 [PMID 37730182]; atrazine [PMID 22378314]; benzo[a]pyrene [PMID 20106945, 21632981]; bisphenol A [PMID 20678512, 25181051, 30816183, 32156529, 32528016]; cisplatin [PMID 30871063]; cyclosporin A [PMID 25562108]; hydralazine [PMID 17183730]; hydrogen peroxide [PMID 21179406]; methyl methanesulfonate [PMID 23649840, 26011545]; methylarsonous acid [PMID 22108045, 25177542]; ozone [PMID 35430440]; paracetamol [PMID 22230336]; potassium nitrate [PMID 15878651]; silicon dioxide [PMID 25351596]; testosterone [PMID 33359661]; titanium dioxide [PMID 34973136]; urethane [PMID 28818685]; valproic acid [PMID 17183730]; vorinostat [PMID 27188386].